Transport systems of one family in the Transporter Classification Database (Auxiliary transport proteins).

Voltage-dependent Ca2+ channel (VSCC) β1-subunit, CACNB1 of 597 aas. VSCCs are composed of different subunits, α1, β, α2δ and γ, among which the cytosolic β subunit (Cavβ) controls the trafficking of the channel to the plasma membrane, its regulation and its gating properties. Many proteins interact with Cavβ, suggesting a multifunctional role of these proteins. Some of the newly assigned functions of Cavβ are independent of its role in the regulation of VGCC (Rima et al. 2016). Cavβ1 regulates T cell expansion and apoptosis independently of voltage-gated Ca2+ channel function(Erdogmus et al. 2022). The human ortholog is 98% identical to this mouse protein.
Example: CACNB1 of Mus musculus (33146398) [Mammals]
Protein: Cacnb1 (Q8R3Z5) - Voltage-dependent L-type calcium channel subunit beta-1 - Mus musculus (Mouse) - Cell membrane / Peripheral membrane protein / Cytoplasmic side
Structures: 5gjv, 4ZW2
PMIDs: 14500989, 19468303, 16638807, 16452087, 17114649

Voltage-gated Ca2+ channel β2-subunit, CACNB2 of 660 aas and possibly 1 N-terminal TMS and others near the C-terminus of the protein. It plays a role in diseases such as schizaphrenia and cancer (Kraft et al. 2024; Masuelli et al. 2023).
Example: CACNB2 of Homo sapiens (18481641) [Mammals]
Protein: CACNB2 (Q08289) - Voltage-dependent L-type calcium channel subunit beta-2 - Homo sapiens (Human) - Cell membrane / Peripheral membrane protein / Cytoplasmic side
OMIM: 600003, 611876
PMIDs: 8494331, 9254841, 15164054, 17525370, 16959974, 17224476, 15489334

Dihydropyridine-sensitive L-type, Ca2+ channel β3-subunit, CACNB3. Oligomerization of Cavβ subunits is required for Ca2+ channel activity (Lao et al., 2010).
Example: CACNB3 of Homo sapiens (1705683) [Mammals]
Protein: CACNB3 (P54284) - Voltage-dependent L-type calcium channel subunit beta-3 - Homo sapiens (Human) - Cell membrane / Peripheral membrane protein / Cytoplasmic side
OMIM: 601958
PMIDs: 7557998, 8119293, 14702039, 15489334, 12181424, 18083107, 19807924

L-type Ca2+ channel, VGCC, voltage-dependent, β4-subunit, CACNB4, of 520 aas and possibly 0 TMSs. The α1 subunit, comprises the ion-permeable channel, and there are three auxiliary subunits: β, α2δ, and γ. β is necessary for forward trafficking of the α1 subunit to the plasma membrane. It increases peak calcium current, shifting the voltage dependencies of activation and inactivation, modulating G protein inhibition and controlling the alpha-1 subunit membrane targeting (Helton and Horne 2002). Subunit β1b is enriched in the β4 interactome of male relative to female mice, and thus may have served to mitigate VGCC overexpression-mediated spine loss in male mice (Parker et al. 2024).
Example: CACNB4 of Homo sapiens (4502537) [Mammals]
Protein: CACNB4 (O00305) - Voltage-dependent L-type calcium channel subunit beta-4 - Homo sapiens (Human) - Cell membrane / Peripheral membrane protein / Cytoplasmic side
Structures: 2D46, 1VYV
OMIM: 601949, 607682
PMIDs: 9254841, 11880487, 15489334, 9628818, 10762541, 14702039, 19807924

The entry described above is The Ca2+ Channel Auxiliary Subunit β Types 1-4 (CCA-β) Family (TC 8.A.22).